NUP84 (SGD:S000002274)
Organism: Saccharomyces cerevisiae S288C
Type: Gene Ontology causal activity model

Annotated activities:
- NUP84 acts in double-strand break repair [PMID 15725626]
- NUP84 acts in mRNA export from nucleus [PMID 8565072]
- NUP84 acts in protein import into nucleus [PMID 12730220]
- NUP84 acts in mRNA export from nucleus in response to heat stress [PMID 18258809]
- NUP84 acts in positive regulation of DNA-templated transcription [PMID 15817685]
- NUP84 acts in telomere tethering at nuclear periphery [PMID 16418532]
- NUP84 acts in post-transcriptional tethering of RNA polymerase II gene DNA at nuclear periphery [PMID 20932479]
- NUP84 acts in positive regulation of transcription by RNA polymerase II [PMID 22110603]
- NUP84 acts in subtelomeric heterochromatin formation [PMID 16418532]
- NUP84 acts in nuclear pore localization [PMID 8565072]
- NUP84 acts in silent mating-type cassette heterochromatin formation [PMID 21818277]
- NUP84 has structural constituent of nuclear pore [PMID 22331846]
Other statements:
- NUP84 (part of nuclear pore outer ring) [PMID 11823431]
- NUP84 (part of nuclear pore) [PMID 10684247]